Production of biosynthetic precursors during glycolytic metabolism and their putative regulation during Xenopus tail appendage regeneration
Carbohydrate metabolism during vertebrate appendage regeneration: What is its role? How is it regulated?: A postulation that regenerating vertebrate appendages facilitate glycolytic and pentose phosphate pathways to fuel macromolecule biosynthesis. Nick R Love, et al. Bioessays. 2014 Jan;36(1):27-33. PMC3992846, F2

Production of biosynthetic precursors during glycolytic metabolism and their putative regulation during Xenopus tail appendage regeneration. A: Pathways demonstrating how glucose or its derivatives can contribute to biosynthetic processes as well as how glucose metabolism may be regulated during appendage regeneration as outlined in the essay. Diagram adapted from ,,. Colors indicate conceptually different pathways or interactions: glycolysis toward glucose combustion (black); pentose phosphate pathway (PPP, shown in red); molecular contributions of biosynthetic pathways (blue); NAD/H, NADP/H, ATD/P reactions shown in green; reintroduction of PPP products into glycolysis (gray); putative inhibitory mechanisms during Xenopus tadpole tail regeneration (yellow); putative activation mechanisms during Xenopus tadpole tail regeneration (purple); putative activity of PI3/Akt given its previously characterized interactions with leptin/insulin/RTK activity ,. Asterisk (*) indicates that the PK inhibition by ROS and tyrosine kinase activity have been reported for the PKM2 version of the PK enzyme ,. Acronyms are as follows: HK, hexokinase; G6PD, glucose-6-phosphate dehydrogenase; 6PGL, 6-phosphogluconolactonase; 6PGDH, 6-phosphogluconate dehydrogenase; PPEI, phosphopentoseisomerase; PPE, phosphopentose epimerase; PFK, phosphofructokinase; TK, transketolase; TA, transaldolase; PGI, phosphoglucose isomerase; ALDO, aldolase; TPI, triosephosphate isomerase; GAPDH, glyceraldehyde phosphate dehydrogenase; PGK, phosphoglycerate kinase; PGAM, phosphoglycerate mutase; ENO, enolase; PK, pyruvate kinase. B: In situ hybridization showing expression of g6pd following amputation and during the regeneration of Xenopus tropicalis tadpole tails. Solid red arrow shows a portion of the notochord that has exited the wound site. Open red arrow shows regenerative bud tissue. C: Transillumination (trans) and HyperYFP ([H2O2]) images showing the detection of the reactive oxygen species (ROS) hydrogen peroxide (H2O2) following Xenopus laevis tail amputation using the H2O2 sensitive HyPerYFP probe ,. Relative levels of H2O2 levels shown in the scale found to the right of the images. Solid red arrow shows a portion of the notochord that has exited the wound site.

Automatic matches of the figure's words to Homo sapiens gene names (unchecked): SLC2A3, GPI, G6PD, GAPDH
